Pathway figure: Mechanotransduction through integrins and primary cilia
Paper: The molecular basis of bone mechanotransduction. M.P. Yavropoulou, et al. J Musculoskelet Neuronal Interact. 2016 Sep;16(3):221-236. PMC5114345, Figure 4
Candidate Homo sapiens genes, from OCR of the figure and alias matching: TRPV4, SRC, STAT6, CTNNB1

Caption: Mechanotransduction through integrins and primary cilia. (A) Cell cytoskeleton senses loading at the membrane through integrins that transmit force through ERK, Src and RoA to stress fiber polymerization. (B) Primary cilia may sense flow shear strain, activating ion flux through PC1 and TRPV4, which can activate Stat signals. Cilia also modulate Wnt signaling via non-canonical pathway that leads to β-catenin degradation.
